# NOTCH1 (notch receptor 1) (part 2 of 2)

Organism: Homo sapiens
Source: CollecTRI2
Regulator class: transcription cofactor
Content: signed links from curated resources and from text mining of abstracts (ExTRI2); counts in brackets are statements of an increase or a decrease

Activated targets, continued:
- SNAI2: ExTRI2, GOA (6 up, 2 down); PMID 20951801, 31777263, 28302721, 31190277, 27075926, 25914224, 25645291, 34463756 and 2 more
- SNHG7: ExTRI2; PMID 34631547
- SOCS3: ExTRI2 (6 up, 0 down); PMID 18332140, 31836671
- SOX2: ExTRI2 (7 up, 1 down); PMID 30941836, 23964856, 27489349, 25992628, 27191259, 28522881, 24898819, 22525134
- SOX9: ExTRI2, GOA (7 up, 2 down); PMID 22110751, 24693106, 23307615, 21869831, 25004243, 20628604, 33925547, 31249601 and 1 more
- SPARC: ExTRI2; PMID 36951790
- SPI1 (Spi-1 proto-oncogene): ExTRI2 (4 up, 1 down); PMID 18497996, 30086426, 12759431
- SPP1: ExTRI2, GOA (3 up, 2 down); PMID 19695258, 25176314, 34954251, 32707422, 19723774
- SRF: ExTRI2; PMID 30463073
- SST: ExTRI2; PMID 22291092
- SSTR1: ExTRI2; PMID 22291092
- SSTR2: ExTRI2; PMID 22291092
- STAR (steroidogenic acute regulatory protein): ExTRI2; PMID 37106514, 32046463
- STAT3: ExTRI2 (3 up, 1 down); PMID 28718726, 25544568, 28286920, 38137105
- STRA8: ExTRI2; PMID 24398584
- SUGP1 (SURP and G-patch domain containing 1): ExTRI2; PMID 24302004
- SYCP3: ExTRI2; PMID 24398584
- SYT1: ExTRI2 (2 up, 0 down); PMID 24223152, 20648656, 26182882
- TAGLN: ExTRI2, TFactS (3 up, 2 down); PMID 15634680, 33162798, 23579095, 22239539
- TAL1: ExTRI2 (2 up, 0 down); PMID 34771555
- TBX21: ExTRI2 (3 up, 1 down); PMID 15991363, 23733784, 25003012, 20626467
- TCF7: ExTRI2, TFactS; PMID 15356142
- TCFL5: SIGNOR (2 up, 0 down); PMID 16990763
- TFCP2: ExTRI2 (2 up, 0 down); PMID 21876634
- TGFB1: ExTRI2 (17 up, 2 down); PMID 29301578, 27075926, 31410150, 21749980, 35909269, 23691527, 23056328, 25902289 and 7 more
- TGFB1I1: ExTRI2; PMID 35992379
- THBS1: ExTRI2 (2 up, 0 down); PMID 27471554, 26471266
- TLR2: ExTRI2; PMID 20819091
- TLR4: ExTRI2 (2 up, 1 down); PMID 24223152, 29024000, 28286920
- TLR9 (toll like receptor 9): ExTRI2; PMID 25955496
- TNC: ExTRI2; PMID 19147558
- TNF: ExTRI2 (11 up, 2 down); PMID 27099134, 29155449, 31948324, 20739676, 29097792, 34981118, 33095377, 18449946 and 3 more
- TNFAIP3: ExTRI2 (2 up, 0 down); PMID 36410023
- TNFRSF11B: ExTRI2, TFactS (3 up, 0 down); PMID 12411305, 27074349, 28246602
- TNFSF11: ExTRI2, TFactS (4 up, 0 down); PMID 12411305, 28246602, 25376720
- TNP1: ExTRI2; PMID 9621066
- TOLLIP: ExTRI2; PMID 36410023
- TP53: ExTRI2 (11 up, 5 down); PMID 30624777, 19376776, 21743969, 26033683, 27888063, 16608439, 15817159, 19122673 and 11 more
- TRDC: ExTRI2; PMID 36059467
- TRIB2: ExTRI2 (2 up, 0 down); PMID 22775572, 17671232
- TRPA1: ExTRI2 (3 up, 0 down); PMID 28220825
- TRPC6: ExTRI2 (2 up, 0 down); PMID 20038578, 20028870
- TSPAN33: ExTRI2; PMID 27574297
- TTF1: ExTRI2; PMID 23594881
- TTF2: ExTRI2; PMID 23594881
- TWIST1 (twist family bHLH transcription factor 1): ExTRI2 (5 up, 0 down); PMID 28035069, 34821087, 26012256, 30297829, 22581828
- UBR7: ExTRI2; PMID 33571115
- VCAM1: ExTRI2 (4 up, 0 down); PMID 26646450, 35256782
- VCAN: ExTRI2; PMID 25587024
- VCL: ExTRI2; PMID 27471554
- VEGFA: ExTRI2, GOA (33 up, 5 down); PMID 15107403, 29425642, 30753135, 27398151, 27279286, 30298646, 24760075, 23749167 and 27 more
- VIM: ExTRI2 (10 up, 2 down); PMID 28781671, 23688168, 23056328, 36793762, 31205475, 32547317, 31270884, 34463756 and 5 more
- WNT4: ExTRI2 (2 up, 0 down); PMID 23560082, 15964998
- WNT5A: ExTRI2; PMID 35430703
- XIAP (X-linked inhibitor of apoptosis): ExTRI2; PMID 26704638
- YAP1: ExTRI2; PMID 36706917
- YBX1: ExTRI2 (2 up, 0 down); PMID 30425527, 37339496
- YY1: ExTRI2; PMID 25338568
- ZEB1: ExTRI2 (3 up, 0 down); PMID 33046710, 21463919, 32631394
- ZEB2: ExTRI2; PMID 31348943
- ZFYVE28 (zinc finger FYVE-type containing 28): ExTRI2; PMID 37884540

Repressed targets (197):
- ACE2: ExTRI2; PMID 34025650
- ADCY8: ExTRI2 (0 up, 3 down); PMID 22613711
- ALPL: ExTRI2 (2 up, 1 down); PMID 31142802, 28673966
- APP (amyloid beta precursor protein): ExTRI2 (0 up, 2 down); PMID 19012391, 19097890
- AQP3: ExTRI2; PMID 24260356
- ASCL1: ExTRI2, TFactS, GOA (7 up, 15 down); PMID 9102301, 9133387, 11306509, 26482608, 18520232, 18305053, 23423517, 17090547 and 12 more
- ATM: ExTRI2 (0 up, 3 down); PMID 27524627, 25895060
- ATOH1: ExTRI2 (0 up, 3 down); PMID 17319963, 29323051, 20351171
- ATOH7: ExTRI2 (0 up, 2 down); PMID 25100656, 29977079
- BAX: ExTRI2 (2 up, 7 down); PMID 24416200, 26398771, 25543484, 23948289, 17186020, 27888063, 29532851, 28507277 and 2 more
- BBC3: ExTRI2 (1 up, 1 down); PMID 29286145, 26497580
- BCL2L11: ExTRI2 (1 up, 1 down); PMID 19098907, 26497580
- BGLAP: ExTRI2, Pavlidis2021 (1 up, 4 down); PMID 16869730, 28692512, 26851274, 12960086, 19723774
- BID: ExTRI2; PMID 33732381
- BMP2: ExTRI2, GOA (4 up, 5 down); PMID 19695258, 27789555, 20890042, 25101972, 23560082, 24810405
- BMP4 (bone morphogenetic protein 4): ExTRI2; PMID 35912103, 21433062
- CASP1: ExTRI2; PMID 31673056
- CASP9 (caspase 9): ExTRI2 (1 up, 2 down); PMID 29188781, 28237486
- CCL17: ExTRI2; PMID 31341237
- CCN2: ExTRI2 (1 up, 2 down); PMID 28562688, 26202569
- CCNA2: ExTRI2; PMID 14678992
- CCR9: ExTRI2; PMID 25710912, 21984373
- CD274: ExTRI2 (0 up, 2 down); PMID 38075489, 35381444
- CD4 (CD4 molecule): ExTRI2 (0 up, 2 down); PMID 9819403, 24792354
- CD74: ExTRI2; PMID 32685025
- CD8A: TFactS; PMID 9881968
- CDC42BPA: ExTRI2; PMID 17344417
- CDH1: ExTRI2, GOA (3 up, 28 down); PMID 25118938, 28402268, 24681113, 29249451, 22038626, 28764685, 24628678, 23468978 and 24 more
- CDH11: ExTRI2; PMID 26023079
- CDK2: ExTRI2 (4 up, 2 down); PMID 29425642, 14678992, 19091404, 11486031, 19724860
- CDKN1B: ExTRI2 (1 up, 5 down); PMID 26471266, 21887253, 27084744, 24004240, 17560996, 15998794, 30086426, 18274550
- CDKN1C (cyclin dependent kinase inhibitor 1C): ExTRI2 (1 up, 2 down); PMID 19481073, 23232913, 22705236
- CDKN2A: ExTRI2; PMID 22986536
- CDKN3 (cyclin dependent kinase inhibitor 3): ExTRI2 (0 up, 2 down); PMID 24141420, 22986536
- CDX2: ExTRI2 (1 up, 1 down); PMID 37850827, 24730386
- CHGA: ExTRI2 (2 up, 3 down); PMID 23423517, 18305053, 18520232, 15870121
- CLDN1: ExTRI2; PMID 35705831
- COL11A2: ExTRI2; PMID 30940724
- COL1A1: ExTRI2, Pavlidis2021 (4 up, 2 down); PMID 25107895, 25624721, 31142802
- COL1A2: ExTRI2, Pavlidis2021 (4 up, 1 down); PMID 25107895, 25624721
- CORO1A: ExTRI2; PMID 24335256
- CRLF2 (cytokine receptor like factor 2): ExTRI2 (1 up, 1 down); PMID 30578688
- CSF1: ExTRI2, TFactS (1 up, 2 down); PMID 12411305, 18449946
- CSN2: ExTRI2; PMID 16507912
- CTSD: ExTRI2 (0 up, 2 down); PMID 32529705
- CXCL12: ExTRI2 (1 up, 1 down); PMID 31382985, 23680895, 30950188
- CYLD: ExTRI2; PMID 21389783
- DAZL: ExTRI2; PMID 35217439
- DCTN6: ExTRI2 (0 up, 3 down); PMID 24141420
- DOK1: ExTRI2; PMID 29181775
- DRD2: ExTRI2; PMID 19702084
- E2F7: ExTRI2; PMID 26824182
- ECM1: ExTRI2; PMID 31712410
- ENO2: ExTRI2; PMID 15870121
- ERBB3: ExTRI2 (3 up, 1 down); PMID 27456471, 34465724
- FGF5: ExTRI2; PMID 24730386
- FLT4: ExTRI2 (1 up, 1 down); PMID 28618922, 25341895, 23615281
- FMOD: ExTRI2; PMID 31142802
- FOS: ExTRI2 (0 up, 2 down); PMID 17425682, 12208848
- FOSB: ExTRI2; PMID 12960086
- FOSL1: ExTRI2; PMID 12208848
- FURIN: ExTRI2 (4 up, 1 down); PMID 26283728
- GAA: ExTRI2; PMID 12065598
- GABRA1: ExTRI2; PMID 29410010
- GAS5: ExTRI2; PMID 26550436
- GATA1: ExTRI2; PMID 15563463
- GATA4: ExTRI2; PMID 24730386
- GLI2: ExTRI2; PMID 12590261
- GLUL: ExTRI2 (1 up, 2 down); PMID 33314742
- GPT: ExTRI2; PMID 36114543
- GSK3B: ExTRI2 (1 up, 1 down); PMID 26547035, 29049420
- GYPA: ExTRI2; PMID 15563463
- HAS1: ExTRI2; PMID 31142802
- HDAC1 (histone deacetylase 1): ExTRI2; PMID 31347026
- HMGB1: ExTRI2; PMID 28286920
- HMOX1: ExTRI2 (1 up, 1 down); PMID 31927049, 26993595
- HNRNPA1: ExTRI2 (1 up, 1 down); PMID 35730371
- HTRA1: ExTRI2; PMID 29713059
- IDH1: ExTRI2; PMID 33925547
- IFNG: ExTRI2 (2 up, 4 down); PMID 24628678, 16319921, 20185432, 30629982, 34755661, 24124746
- IGFBP3: ExTRI2; PMID 17611229
- IGHM: TFactS; PMID 10644343
- IL12B (interleukin 12B): ExTRI2 (1 up, 1 down); PMID 22463790, 27259477
- IL3: ExTRI2; PMID 35434013
- ILK: ExTRI2; PMID 26547035
- INSM1: ExTRI2; PMID 26482608
- ITGA4: ExTRI2 (2 up, 1 down); PMID 28935990
- KCNN3: ExTRI2; PMID 33925547
- KDR (kinase insert domain receptor): ExTRI2 (4 up, 4 down); PMID 17950285, 29674611, 30971939, 21228388, 25341895, 12453432, 31966818, 34922602 and 1 more
- KISS1: ExTRI2 (0 up, 2 down); PMID 29085444
- KIT: ExTRI2; PMID 22764137
- KLF4: ExTRI2 (1 up, 5 down); PMID 25109409, 19109406, 26818247, 26729194
- KRT15: ExTRI2; PMID 22330335
- KRT17: ExTRI2; PMID 22330335
- KRT18: ExTRI2; PMID 26094772
- KRT19: ExTRI2 (0 up, 2 down); PMID 26094772, 19143760
- LEF1: ExTRI2 (1 up, 1 down); PMID 30076146, 17585052, 25546423, 23185135
- LHX6: ExTRI2; PMID 35832093
- LMX1A: ExTRI2; PMID 35832093
- MAML2: ExTRI2; PMID 28366784
- MAP1LC3A: ExTRI2 (1 up, 1 down); PMID 25920606, 37145060
- MAP2K4 (mitogen-activated protein kinase kinase 4): ExTRI2 (1 up, 1 down); PMID 29085444
- MAP3K5: ExTRI2 (1 up, 3 down); PMID 23569274, 31673056
- MAPK14: ExTRI2 (1 up, 1 down); PMID 30312604, 36834623
- MAPK4 (mitogen-activated protein kinase 4): ExTRI2; PMID 29085444
- MAPK8IP3: ExTRI2 (0 up, 3 down); PMID 29024000
- MCM2: TFactS; PMID 15976316
- MCM6 (minichromosome maintenance complex component 6): TFactS; PMID 15976316
- MDM2: ExTRI2; PMID 17186020, 26704638
- MFN2: ExTRI2 (1 up, 1 down); PMID 27387769, 30515819
- MFNG (MFNG O-fucosylpeptide 3-beta-N-acetylglucosaminyltransferase): ExTRI2; PMID 28366784
- MIR122: ExTRI2; PMID 22235305
- MIR139: ExTRI2; PMID 34512162
- MIR200B: ExTRI2; PMID 21463919
- MIR200C (microRNA 200c): ExTRI2; PMID 21463919
- MIR223: ExTRI2 (1 up, 1 down); PMID 28619106, 32708470
- MIR29A: ExTRI2; PMID 29807327
- MIR30A: ExTRI2; PMID 25311243
- MIR326: ExTRI2; PMID 19955368
- MIRLET7C: ExTRI2; PMID 21463919
- MSX2: ExTRI2; PMID 23874840, 17319963
- MUC2: ExTRI2 (0 up, 2 down); PMID 25073953, 29785394
- MYB: ExTRI2; PMID 28790107, 24424791
- MYH11: ExTRI2, TFactS (1 up, 1 down); PMID 15987768, 22239539
- MYH14: ExTRI2; PMID 15987768
- MYOD1: ExTRI2, TFactS (0 up, 2 down); PMID 10066785, 12050162, 21643850
- NCAM1: ExTRI2; PMID 17028268
- NEK7 (NIMA related kinase 7): ExTRI2; PMID 33765345
- NES: ExTRI2; PMID 18197263
- NEUROD1: ExTRI2 (1 up, 1 down); PMID 35832093, 22525134
- NEUROD2 (neuronal differentiation 2): ExTRI2; PMID 35832093
- NEUROG2: ExTRI2; PMID 25100656
- NEUROG3: ExTRI2 (2 up, 2 down); PMID 14641329, 16505219, 19208356, 23936265
- NFKBIA: ExTRI2 (3 up, 4 down); PMID 12700242, 29976660, 26783939, 23450368, 17098279
- NLRP3: ExTRI2 (2 up, 4 down); PMID 37386638, 31673056, 28286920, 33765345
- NOX4: ExTRI2 (0 up, 2 down); PMID 35441079
- NPHS1: ExTRI2 (0 up, 5 down); PMID 23707238, 26417374, 30298646, 20522599
- NR3C1: ExTRI2; PMID 19098907
- NR4A2: ExTRI2 (1 up, 1 down); PMID 27471554, 28423575
- NUMB: ExTRI2 (1 up, 2 down); PMID 21945932, 20038578, 32586901
- OCLN: ExTRI2 (0 up, 2 down); PMID 35705831, 25544568
- PCK2: ExTRI2; PMID 27471554
- PDE2A (phosphodiesterase 2A): ExTRI2; PMID 34512162
- PDGFB: ExTRI2 (3 up, 1 down); PMID 21880906, 33097642, 21228388, 32529705
- PGR (progesterone receptor): ExTRI2; PMID 26858409
- PHOX2B: ExTRI2; PMID 18196275
- PINK1: ExTRI2; PMID 30515819
- PLA2G4C: ExTRI2; PMID 38213698
- PLIN5 (perilipin 5): ExTRI2; PMID 27428080
- PMAIP1 (phorbol-12-myristate-13-acetate-induced protein 1): ExTRI2; PMID 18593923
- POU3F2: ExTRI2; PMID 26482608
- PPARGC1A: ExTRI2 (0 up, 2 down); PMID 25882068, 28751525, 36525794
- PREB: ExTRI2; PMID 38213698
- PRKCQ: ExTRI2 (0 up, 2 down); PMID 23086478, 30482776
- PROX1: ExTRI2 (0 up, 3 down); PMID 23615281
- PSEN1: ExTRI2, TFactS (1 up, 2 down); PMID 12960155, 32829169, 18538664
- PTEN: ExTRI2 (12 up, 18 down); PMID 19479935, 25110169, 32871474, 34006834, 17873882, 21993533, 17245125, 16096376 and 15 more
- PTP4A3: ExTRI2; PMID 27901069
- PTPA: ExTRI2 (1 up, 1 down); PMID 24140475, 26945854
- PTPN11: ExTRI2; PMID 38095642
- PVALB: ExTRI2; PMID 29410010
- RACGAP1: ExTRI2; PMID 29695400
- RASGRP1: ExTRI2; PMID 22116551
- RHOA: ExTRI2 (2 up, 1 down); PMID 31339573, 29024000
- RNF8: ExTRI2; PMID 37329823
- RUNX2: ExTRI2, GOA (3 up, 7 down); PMID 16025100, 27789555, 16601454, 20740684, 35740305, 34769441, 19723774, 26023079 and 2 more
- SERPINE1: ExTRI2 (0 up, 2 down); PMID 26847059, 31827722
- SIRT3: ExTRI2 (1 up, 1 down); PMID 33095377, 34938121
- SMAD4: ExTRI2; PMID 23998804
- SMARCC1: ExTRI2 (0 up, 3 down); PMID 11504912, 16341126
- SMARCD1: ExTRI2; PMID 33190170
- SMTN: ExTRI2, TFactS (0 up, 2 down); PMID 15987768
- SNAP23 (synaptosome associated protein 23): ExTRI2; PMID 30036609
- SNHG15 (small nucleolar RNA host gene 15): ExTRI2; PMID 32655137
- SOST: ExTRI2 (0 up, 3 down); PMID 37227119, 27074349, 26456319
- SPN: ExTRI2; PMID 18815281
- SYP: ExTRI2; PMID 15870121
- TBX5: ExTRI2; PMID 24730386
- TCF12: ExTRI2, SIGNOR (2 up, 1 down); PMID 22577461, 21189289
- TCF3: ExTRI2; PMID 18815281, 15817159
- TEAD4: ExTRI2; PMID 27849611
- TGFB2: ExTRI2; PMID 25349182
- THY1: ExTRI2; PMID 35172861, 37069577
- TIMP1: ExTRI2 (0 up, 2 down); PMID 28487981, 28526405
- TJP1: ExTRI2 (1 up, 1 down); PMID 34821087, 35705831
- TNFRSF10B: ExTRI2 (4 up, 4 down); PMID 19376776, 26469969, 34237907, 32591457
- TNNI3: ExTRI2; PMID 26926510
- TP63: ExTRI2 (3 up, 3 down); PMID 28423575, 22291092, 27849611, 27471554, 16618808, 27560601, 36290742
- TPH1: ExTRI2; PMID 15870121
- TXN: ExTRI2 (0 up, 2 down); PMID 31673056
- TXNIP: ExTRI2 (0 up, 3 down); PMID 27753144, 31673056
- VDAC1: ExTRI2; PMID 35975741
- VEGFC: ExTRI2; PMID 35623350
- WNT2: ExTRI2; PMID 26076648
- XRCC4: ExTRI2; PMID 29482073
- ZP1: ExTRI2; PMID 35217439
- ZP3: ExTRI2; PMID 35217439

Targets with no sign in the literature, given a positive sign by the database's default rules (86):
- ABCC3 (ATP binding cassette subfamily C member 3): ExTRI2; PMID 26816546
- ADAR (adenosine deaminase RNA specific): ExTRI2; PMID 21729523
- AGFG1 (ArfGAP with FG repeats 1): ExTRI2; PMID 20516639
- AP2B1 (adaptor related protein complex 2 subunit beta 1): ExTRI2; PMID 35749056
- AQP2 (aquaporin 2): ExTRI2; PMID 35986151
- AR (androgen receptor): ExTRI2; PMID 32626918
- BDNF (brain derived neurotrophic factor): ExTRI2; PMID 34314836
- BHLHE41 (basic helix-loop-helix family member e41): ExTRI2; PMID 34543615
- BIRC3 (baculoviral IAP repeat containing 3): ExTRI2; PMID 30564555
- BIRC5 (baculoviral IAP repeat containing 5): ExTRI2; PMID 28030818
- BTG2 (BTG anti-proliferation factor 2): ExTRI2; PMID 30121620
- C5 (complement C5): ExTRI2; PMID 37043340
- CCR3 (C-C motif chemokine receptor 3): ExTRI2; PMID 21228388
- CCR5 (C-C motif chemokine receptor 5): ExTRI2; PMID 21984373
- CD38 (CD38 molecule): ExTRI2; PMID 35430388
- CD80 (CD80 molecule): ExTRI2; PMID 26503951
- CDCA7 (cell division cycle associated 7): ExTRI2; PMID 25385755
- CDK6 (cyclin dependent kinase 6): ExTRI2; PMID 21990372
- CHD9 (chromodomain helicase DNA binding protein 9): ExTRI2; PMID 29681568
- CHUK (component of inhibitor of nuclear factor kappa B kinase complex): ExTRI2; PMID 31866380
- CLDN2 (claudin 2): ExTRI2; PMID 33964955
- CNOT1 (CCR4-NOT transcription complex subunit 1): ExTRI2; PMID 30121620
- CSF3 (colony stimulating factor 3): ExTRI2; PMID 36982170
- DNMT3A (DNA methyltransferase 3 alpha): ExTRI2; PMID 37543138
- DNMT3B (DNA methyltransferase 3 beta): ExTRI2; PMID 37543138
- EOMES (eomesodermin): ExTRI2; PMID 19265115
- ERG (ETS transcription factor ERG): ExTRI2; PMID 33435713
- FBXW7 (F-box and WD repeat domain containing 7): ExTRI2; PMID 36504898, 24838835
- FOXO3 (forkhead box O3): ExTRI2; PMID 25201756
- GMNN (geminin DNA replication inhibitor): ExTRI2; PMID 19253404
- GPX4 (glutathione peroxidase 4): ExTRI2; PMID 35449212
- GRIN1 (glutamate ionotropic receptor NMDA type subunit 1): ExTRI2; PMID 26635527
- HCN4 (hyperpolarization activated cyclic nucleotide gated potassium channel 4): ExTRI2; PMID 32234357, 32471667
- HES6 (hes family bHLH transcription factor 6): ExTRI2; PMID 21616523
- HMGA1 (high mobility group AT-hook 1): ExTRI2; PMID 23229232
- ICAM1 (intercellular adhesion molecule 1): ExTRI2; PMID 21785827, 29932924
- IGHMBP2 (immunoglobulin mu DNA binding protein 2): ExTRI2; PMID 24969754
- ITGB3 (integrin subunit beta 3): ExTRI2; PMID 27901069
- IVL (involucrin): ExTRI2; PMID 16219138
- LGALS3 (galectin 3): ExTRI2; PMID 27901069
- LPL (lipoprotein lipase): ExTRI2; PMID 26558352
- LRIG2 (leucine rich repeats and immunoglobulin like domains 2): ExTRI2; PMID 28454395
- MAP2 (microtubule associated protein 2): ExTRI2; PMID 1904264, 16916793
- MAZ (MYC associated zinc finger protein): ExTRI2; PMID 29414775
- MEN1 (menin 1): ExTRI2; PMID 30121620
- MFAP5 (microfibril associated protein 5): ExTRI2; PMID 19332111
- MIB1 (MIB E3 ubiquitin protein ligase 1): ExTRI2; PMID 32151947
- MIR15B (microRNA 15b): ExTRI2; PMID 32423385
- MIR17HG (miR-17-92a-1 cluster host gene): ExTRI2; PMID 32255245
- NPTX2 (neuronal pentraxin 2): ExTRI2; PMID 34314836
- NPY (neuropeptide Y): ExTRI2; PMID 34314836
- NR4A1 (nuclear receptor subfamily 4 group A member 1): ExTRI2; PMID 30121620
- NR5A2 (nuclear receptor subfamily 5 group A member 2): ExTRI2; PMID 27447294
- PAX5 (paired box 5): ExTRI2; PMID 32604737
- PDCD1 (programmed cell death 1): ExTRI2; PMID 35246494
- POFUT1 (protein O-fucosyltransferase 1): ExTRI2; PMID 28334865
- PTCRA (pre T cell antigen receptor alpha): ExTRI2; PMID 20861909, 16103065
- PTGDS (prostaglandin D2 synthase): ExTRI2; PMID 12488457
- RBP1 (retinol binding protein 1): ExTRI2; PMID 17681135
- RHEB (Ras homolog, mTORC1 binding): ExTRI2; PMID 29184052
- RHOC (ras homolog family member C): ExTRI2; PMID 19953094
- RIPK3 (receptor interacting serine/threonine kinase 3): ExTRI2; PMID 36114543
- RNF123 (ring finger protein 123): ExTRI2; PMID 24141420
- RNPC3 (RNA binding region (RNP1, RRM) containing 3): ExTRI2; PMID 28321119
- RPS6KB1 (ribosomal protein S6 kinase B1): ExTRI2; PMID 23788636
- SEMA3G (semaphorin 3G): ExTRI2; PMID 34921404
- SLC43A2 (solute carrier family 43 member 2): ExTRI2; PMID 36260753
- SMAD6 (SMAD family member 6): ExTRI2; PMID 33779885
- SNHG1 (small nucleolar RNA host gene 1): ExTRI2; PMID 32277646
- SNHG6 (small nucleolar RNA host gene 6): ExTRI2; PMID 34485294
- SQSTM1 (sequestosome 1): ExTRI2; PMID 27537524
- STAT1 (signal transducer and activator of transcription 1): ExTRI2; PMID 23578365
- STAT4 (signal transducer and activator of transcription 4): ExTRI2; PMID 34431214
- STEAP4 (STEAP4 metalloreductase): ExTRI2; PMID 28561022
- TEK (TEK receptor tyrosine kinase): ExTRI2; PMID 22245843
- TERT (telomerase reverse transcriptase): ExTRI2; PMID 30266659
- TLE4 (TLE family member 4, transcriptional corepressor): ExTRI2; PMID 20706108
- TLR5 (toll like receptor 5): ExTRI2; PMID 35415304
- TNFRSF11A (TNF receptor superfamily member 11a): ExTRI2; PMID 28246602
- TNNC1 (troponin C1, slow skeletal and cardiac type): ExTRI2; PMID 34314836
- UBAC1 (UBA domain containing 1): ExTRI2; PMID 24141420
- UNC5B (unc-5 netrin receptor B): ExTRI2; PMID 21228388
- USP7 (ubiquitin specific peptidase 7): ExTRI2; PMID 30224337
- WNT11 (Wnt family member 11): ExTRI2; PMID 23597145
- ZFP36 (ZFP36 zinc finger CCCH-type): ExTRI2; PMID 30121620
- ZIC2 (Zic family zinc finger 2): ExTRI2; PMID 19253404
